Chorismate biosynthesis in Cryptococcus deneoformans (strain B-3501A) (Cryptococcus neoformans var. neoformans serotype D)

Class: Metabolic intermediate biosynthesis

Sub-pathway: chorismate from D-erythrose 4-phosphate and phosphoenolpyruvate
Step 2 of 7: Pentafunctional AROM polypeptide, gene CNBB3730, UniProt P0CM23, EC 4.2.3.4, 2.5.1.19, 2.7.1.71, 4.2.1.10, 1.1.1.25
  7-phospho-2-dehydro-3-deoxy-D-arabino-heptonate = 3-dehydroquinate + phosphate [RHEA:21968]
  3-dehydroquinate = 3-dehydroshikimate + H2O [RHEA:21096]
  shikimate + NADP(+) = 3-dehydroshikimate + NADPH + H(+) [RHEA:17737]
  shikimate + ATP = 3-phosphoshikimate + ADP + H(+) [RHEA:13121]
  3-phosphoshikimate + phosphoenolpyruvate = 5-O-(1-carboxyvinyl)-3-phosphoshikimate + phosphate [RHEA:21256]
  Cofactors: Zn(2+)
  Location: Cytoplasm
  Function: The AROM polypeptide catalyzes 5 consecutive enzymatic reactions in prechorismate polyaromatic amino acid biosynthesis.
  Evidence for the pathway: by sequence model
Step 3 of 7: Pentafunctional AROM polypeptide, gene CNBB3730, UniProt P0CM23, EC 4.2.3.4, 2.5.1.19, 2.7.1.71, 4.2.1.10, 1.1.1.25
  7-phospho-2-dehydro-3-deoxy-D-arabino-heptonate = 3-dehydroquinate + phosphate [RHEA:21968]
  3-dehydroquinate = 3-dehydroshikimate + H2O [RHEA:21096]
  shikimate + NADP(+) = 3-dehydroshikimate + NADPH + H(+) [RHEA:17737]
  shikimate + ATP = 3-phosphoshikimate + ADP + H(+) [RHEA:13121]
  3-phosphoshikimate + phosphoenolpyruvate = 5-O-(1-carboxyvinyl)-3-phosphoshikimate + phosphate [RHEA:21256]
  Cofactors: Zn(2+)
  Location: Cytoplasm
  Evidence for the pathway: by sequence model
Step 4 of 7: Pentafunctional AROM polypeptide, gene CNBB3730, UniProt P0CM23, EC 4.2.3.4, 2.5.1.19, 2.7.1.71, 4.2.1.10, 1.1.1.25
  7-phospho-2-dehydro-3-deoxy-D-arabino-heptonate = 3-dehydroquinate + phosphate [RHEA:21968]
  3-dehydroquinate = 3-dehydroshikimate + H2O [RHEA:21096]
  shikimate + NADP(+) = 3-dehydroshikimate + NADPH + H(+) [RHEA:17737]
  shikimate + ATP = 3-phosphoshikimate + ADP + H(+) [RHEA:13121]
  3-phosphoshikimate + phosphoenolpyruvate = 5-O-(1-carboxyvinyl)-3-phosphoshikimate + phosphate [RHEA:21256]
  Cofactors: Zn(2+)
  Location: Cytoplasm
  Evidence for the pathway: by sequence model
Step 5 of 7: Pentafunctional AROM polypeptide, gene CNBB3730, UniProt P0CM23, EC 4.2.3.4, 2.5.1.19, 2.7.1.71, 4.2.1.10, 1.1.1.25
  7-phospho-2-dehydro-3-deoxy-D-arabino-heptonate = 3-dehydroquinate + phosphate [RHEA:21968]
  3-dehydroquinate = 3-dehydroshikimate + H2O [RHEA:21096]
  shikimate + NADP(+) = 3-dehydroshikimate + NADPH + H(+) [RHEA:17737]
  shikimate + ATP = 3-phosphoshikimate + ADP + H(+) [RHEA:13121]
  3-phosphoshikimate + phosphoenolpyruvate = 5-O-(1-carboxyvinyl)-3-phosphoshikimate + phosphate [RHEA:21256]
  Cofactors: Zn(2+)
  Location: Cytoplasm
  Evidence for the pathway: by sequence model
Step 6 of 7: Pentafunctional AROM polypeptide, gene CNBB3730, UniProt P0CM23, EC 4.2.3.4, 2.5.1.19, 2.7.1.71, 4.2.1.10, 1.1.1.25
  7-phospho-2-dehydro-3-deoxy-D-arabino-heptonate = 3-dehydroquinate + phosphate [RHEA:21968]
  3-dehydroquinate = 3-dehydroshikimate + H2O [RHEA:21096]
  shikimate + NADP(+) = 3-dehydroshikimate + NADPH + H(+) [RHEA:17737]
  shikimate + ATP = 3-phosphoshikimate + ADP + H(+) [RHEA:13121]
  3-phosphoshikimate + phosphoenolpyruvate = 5-O-(1-carboxyvinyl)-3-phosphoshikimate + phosphate [RHEA:21256]
  Cofactors: Zn(2+)
  Location: Cytoplasm
  Function: The AROM polypeptide catalyzes 5 consecutive enzymatic reactions in prechorismate polyaromatic amino acid biosynthesis.
  Evidence for the pathway: by sequence model
